# C1b-C1c:*-O1a:C1z+O1a-C1z+O1a
KEGG reaction class RC03082 (atom-type changes at the reaction centre, the different atoms and the matched atoms)

Substrate-product pairs
- Abietinol / Abieta-7,13-dien-18,18-diol

Reactions
- Abietinol + [Reduced NADPH---hemoprotein reductase] + Oxygen <=> Abieta-7,13-dien-18,18-diol + [Oxidized NADPH---hemoprotein reductase] + H2O (R10077)

Orthologs
- abieta-7,13-dien-18-ol hydroxylase [EC:1.14.14.145] (K14040)
